Reaction: H2O + Benzyloxycarbonyl-Gly-Val-NH2 <-> Benzyloxycarbonyl-Gly + Valinamide (SABIO-RK)
MetaNetX Reaction: MNXR132401

Bacillus thermoproteolyticus: thermolysin (EC 3.4.24.27), npr (P00800). Source: Thermolysin: kinetic study with oligopeptides (PMID 4993757).
  - H2O + Benzyloxycarbonyl-Gly-Val-NH2 => Valinamide + Benzyloxycarbonyl-Gly; rate law Michaelis-Menten; pH 7, 40 °C; kcat/Km(Benzyloxycarbonyl-Gly-Val-NH2) 320 M^-1 s^-1, concentration(Benzyloxycarbonyl-Gly-Val-NH2) 0.006 M, kcat 22.6 s^-1, concentration(unknown compound) 0.0004 mg/ml, Km(Benzyloxycarbonyl-Gly-Val-NH2) 0.0715 M